Relations of Homo sapiens FGR in NCI Pathway Interaction Database, through Pathway Commons
Pathway Commons derived these pairs by rule from the database's reactions. Any PMIDs belong to those reactions, and may not test the pair.

FGR catalyses a step that follows the step catalysed by PIP5K1A [PMID 1708307, 8125934, 8316840, 8632828, 8903320, 9115251 and 15 more]; PIP5K1B [PMID 1708307, 8125934, 8316840, 8632828, 8903320, 9115251 and 20 more]; PIP5K1C [PMID 1708307, 8125934, 8316840, 8632828, 8903320, 9115251 and 20 more].